Target: TSC1
Organism: Homo sapiens
Identifier: Q92574
Protein name: Hamartin

Regulation collected from pathway and interaction resources:
- TSC2 (Tuberin) activates (majority of sources) or inhibits TSC1 [BioGRID, Cui2007, HINT, HPRD, InnateDB, IntAct, Lit-BM-17, SIGNOR, SPIKE, SignaLink3, Wang; PMID 10807585, 10915759, 11175345, 11741832, 15340059, 15963462, 16424383, 16464865, 21134130, 11741833, 12176984, 14551205, 14651849, 15851026, 15851513, 17077083, 17693255, 18411301, 20412061, 25263562, 33436626, 9580671, 9809973, 10585443, 11290735, 12511557, 12869586, 15342917, 17658474, 12167664, 16339216, 16636147, 20166753, 20226003, 21071413, 23331499]
- AKT1 (RAC-alpha serine/threonine-protein kinase) inhibits (majority of sources) or activates TSC1 [ACSN, Cui2007, HPRD, PhosphoPoint, SPIKE, Wang; PMID 10722653, 10949026, 11715018, 11756412, 11923280, 12150915, 12172553, 15169778, 15808505, 16697215, 17052453, 17680028, 18372248, 18570873, 18636226, 20138985, 20214616, 20398329, 20832730, 9812896, 12167664, 16288292]
- IKBKB (Inhibitor of nuclear factor kappa-B kinase subunit beta) inhibits TSC1 [ACSN, HPRD, InnateDB, IntAct, PhosphoSite, REACH, SIGNOR, SPIKE, Sparser, iPTMnet, phosphoELM; PMID 17693255, 18716620, 20300203, 19188143, 20146692, 21559457, 22003905, 22017429, 22264792, 22408430, 22435559, 22980037, 23144589, 23203037, 29990625, 33193709, 18075516]
- CDK1 (Cyclin-dependent kinase 1) inhibits (majority of sources) or activates TSC1 [ACSN, HPRD, HPRD-phos, InnateDB, PhosphoPoint, PhosphoSite, RLIMS-P, SIGNOR, Sparser, Wang, iPTMnet, phosphoELM; PMID 14551205, 18414028, 11444800, 20006582, 29559472, 35096832]
- TBC1D7 (TBC1 domain family member 7) activates TSC1 [HINT, HPRD, InnateDB, IntAct, Wang; PMID 17658474, 26893383, 33436626, 33961781]
- PLK1 (Serine/threonine-protein kinase PLK1) acts on TSC1 [HPRD, InnateDB, PhosphoSite, REACH, RLIMS-P, Sparser; PMID 16339216, 29559472, 35096832]
- PRKAA2 (5'-AMP-activated protein kinase catalytic subunit alpha-2) activates TSC1 [ACSN, SIGNOR; PMID 14651849, 18692468, 19339977]
- AKT2 (RAC-beta serine/threonine-protein kinase) activates TSC1 [ACSN, Wang; PMID 12150915, 12172553]
- AKT3 (RAC-gamma serine/threonine-protein kinase) inhibits TSC1 [ACSN, Cui2007, KEGG, Wang; PMID 12150915, 12172553]
- GSK3B (Glycogen synthase kinase-3 beta) activates TSC1 [ACSN, InnateDB, Wang; PMID 16959574, 15972957]
- MAPK1 (Mitogen-activated protein kinase 1) inhibits TSC1 [ACSN, SIGNOR, Wang; PMID 15851026, 17671177]
- MAPK14 (Mitogen-activated protein kinase 14) acts on TSC1 [HINT, Lit-BM-17, NetworKIN; PMID 20368287, 17570479]
- PRKAA1+PRKAA2+PRKAB1+PRKAB2+PRKAG1+PRKAG2+PRKAG3 complex activates TSC1 [SIGNOR; PMID 14651849, 19584320]
- ATM (Serine-protein kinase ATM) acts on TSC1 [SPIKE; PMID 17525332]
- CCNB1+CDK1 complex inhibits TSC1 [SIGNOR; PMID 14551205]
- MAPK3 (Mitogen-activated protein kinase 3) inhibits TSC1 [ACSN, Wang; PMID 15851026]
- MAPKAPK2 (MAP kinase-activated protein kinase 2) inhibits TSC1 [SPIKE; PMID 18075516]
- RB1CC1 (RB1-inducible coiled-coil protein 1) inhibits TSC1 [ARN, InnateDB; PMID 16043512]
- RPS6KA1 (Ribosomal protein S6 kinase alpha-1) inhibits TSC1 [ACSN, Wang; PMID 15342917]
- RPS6KA6 (Ribosomal protein S6 kinase alpha-6) inhibits TSC1 [ACSN, KEGG; PMID 15342917]
- Signalling regulators without a cited paper, each activates TSC1: PASK, STK39 [KEGG]; PTK2B [Cui2007, Wang]
- AR (Androgen receptor) represses transcription of TSC1 [HTRIdb, TRRUST, DoRothEA confidence D; PMID 21036700, 20610535]
- FOXO3 (Forkhead box protein O3) induces transcription of TSC1 [SIGNOR; PMID 20371605]
- hsa-miR-451a targets the mRNA of TSC1 [miRTarBase, ncRDeathDB; PMID 25915427, 26458815, 32013265, 25209900]
- hsa-miR-32-5p targets the mRNA of TSC1 [miRTarBase; PMID 22431589]
- hsa-miR-451b targets the mRNA of TSC1 [ncRDeathDB; PMID 25209900]
- hsa-miR-92b-3p targets the mRNA of TSC1 [miRTarBase; PMID 31975504]
- Small molecules without a cited paper, each acts on TSC1: 15951529, 216239, 5284616, 56649450, 6442177, 67462786, 6918289 [CancerDrugsDB]
- Phosphorylation at Thr417 by CDK1 [HPRD, KEA, PhosphoSite, RLIMS-P, SIGNOR, Sparser, phosphoELM; PMID 14551205, 29559472, 35096832]; CCNB1 [SIGNOR; PMID 14551205]
- Phosphorylation at Ser468 by PLK1 [PhosphoSite, REACH, RLIMS-P, Sparser; PMID 29559472, 35096832]
- Phosphorylation at Ser487 by IKBKB [PhosphoSite, REACH, SIGNOR, Sparser; PMID 17693255, 19188143, 20146692, 22003905, 22017429, 22264792, 22408430, 22435559, 22980037, 23144589, 23203037, 29990625, 33193709]
- Phosphorylation at Ser511 by IKBKB [HPRD, PhosphoSite, REACH, SIGNOR, Sparser, phosphoELM; PMID 17693255, 19188143, 20146692, 21559457, 22003905, 22017429, 22264792, 22408430, 22435559, 22980037, 23144589, 23203037, 29990625, 33193709]
- Phosphorylation at Ser579 by PLK1 [PhosphoSite]
- Phosphorylation at Ser584 by CDK1 [HPRD, KEA, PhosphoSite, SIGNOR, Sparser, phosphoELM; PMID 14551205, 29559472, 35096832]; CCNB1 [SIGNOR; PMID 14551205]
- Phosphorylation at Thr1047 by CDK1 [HPRD, KEA, PhosphoSite, SIGNOR, Sparser, phosphoELM; PMID 14551205, 29559472, 35096832]; CCNB1 [SIGNOR; PMID 14551205]
- Binding partners, no direction known: ACTA2 [InnateDB, SPIKE; PMID 17355907]; BECN1 [HINT, SPIKE; PMID 20562859]; BEX3 [InnateDB, Lit-BM-17, SPIKE; PMID 17355907]; CCNB1 [HPRD, InnateDB; PMID 11444800]; CD63 [InnateDB, SPIKE; PMID 17355907]; EIF3F [InnateDB, SPIKE; PMID 17355907]; EZR [HPRD, InnateDB; PMID 10806479]; FTH1 [HINT, InnateDB, IntAct, SPIKE; PMID 17355907, 21653829]; MSN [HINT, HPRD; PMID 10806479, 12226091]; NEFL [HINT, HPRD, InnateDB, Lit-BM-17, SPIKE; PMID 12226091, 16713569]; RAB11FIP5 [InnateDB, SPIKE; PMID 17355907]; RASA1 [InnateDB, SPIKE; PMID 17355907]; RASSF7 [InnateDB, SPIKE; PMID 17355907]; SDCCAG8 [InnateDB, SPIKE; PMID 17355907]; SFPQ [InnateDB, SPIKE; PMID 17355907]; TSC1 [BioGRID, HINT, Lit-BM-17; PMID 10585443, 17355907, 26893383, 33436626]; YWHAB [DOMINO, HINT, HPRD, IntAct, SPIKE; PMID 15324660, 33961781, 35271311, 12176984]; YWHAG [DOMINO, HINT, HPRD, IntAct, SPIKE; PMID 15324660, 17353931, 33961781, 35271311, 17145710]; YWHAH [HINT, HPRD; PMID 33961781, 35271311, 12176984]; YWHAQ [HPRD, SPIKE; PMID 12176984, 16713569]; YWHAZ [HINT, HPRD, InnateDB, SPIKE; PMID 12176984, 35271311, 16713569]

Intercellular roles and location: adhesion, intracellular, matrix adhesion, transmembrane, transmembrane predicted
SIGNOR pathways: Insulin Signaling
NetPath pathways: Tumor necrosis factor (TNF) alpha
SignaLink pathways: WNT